Organism: Homo sapiens

Function:
Mitochondrial membrane ATP synthase (F(1)F(0) ATP synthase or Complex V) produces ATP from ADP in the presence of a proton gradient across the membrane which is generated by electron transport complexes of the respiratory chain. F-type ATPases consist of two structural domains, F(1) - containing the extramembraneous catalytic core, and F(0) - containing the membrane proton channel, linked together by a central stalk and a peripheral stalk. During catalysis, ATP synthesis in the catalytic domain of F(1) is coupled via a rotary mechanism of the central stalk subunits to proton translocation. Subunits alpha and beta form the catalytic core in F(1). Rotation of the central stalk against the surrounding alpha(3)beta(3) subunits leads to hydrolysis of ATP in three separate catalytic sites on the beta subunits. Subunit alpha does not bear the catalytic high-affinity ATP-binding sites

Transport:
Adenosine diphosphate [Mitochondrial Matrix] + Hydrogen Ion [Mitochondrial Outer Membrane] => Adenosine triphosphate [Mitochondrial Matrix] + Hydrogen Ion [Mitochondrial Matrix]
Adenosine diphosphate [Mitochondrion] + Hydrogen Ion [Mitochondrion] => Adenosine triphosphate [Mitochondrion] + Hydrogen Ion [Cytosol]; enzyme in Mitochondrion

Enzyme or complex: ATP synthase subunit alpha, mitochondrial (ATP5A1, UniProt P25705)